Gemfibrozil, stretching arms beyond lipid lowering
Gemfibrozil, stretching arms beyond lipid lowering. Avik Roy, et al. Immunopharmacol Immunotoxicol. ;31(3):339-351. PMC2772998, Figure 3

Anti-inflammatory, anti-oxidative and immuno-modulatory activities of gemfibrozil do not depend on PPAR-α. In one mechanism, gemfibrozil binds and stimulates the recruitment of human S μ binding protein-2 (HSµBP-2), glial factor-1 (GF-1), and possibly aryl hydrocarbon receptor (Ahr) at the drug responsive element (DRE) of numerous anti-inflammatory as well as neurotrophic genes. In another pathway, gemfibrozil is able to stimulate phosphatidylinositol-3 (PI-3) kinase via an unknown PPAR-α-independent mechanism. Once PI-3 kinase is activated, it stimulates the expression of inhibitory kappa B-alpha (IκBα) molecule, which in turn binds with functionally active NF-κB molecule and arrests the nuclear migration of NF-κB complex.

Automatic matches of the figure's words to Homo sapiens gene names (unchecked): IRS1, PRKCZ, NFKBIA, PRKCQ, IRS4, PRKCI, SOS1, PIK3R6, PIK3R4, BABAM2, PRKCH, SART3, PRKCE, PRKCG, APOA1, NFKB1, IRS2, AHR, PIK3R5, PIK3CD, PRKCA, PRKCD, PIK3CB, PIK3R3, PRKD3, PRKCB, PIK3CG, PIK3CA
